# 2,22-Dideoxyecdysone
KEGG compound C16494

## Properties
Formula: C27H44O4
Exact mass: 432.3240
Mol weight: 432.63

## Reactions
2,22,25-Trideoxyecdysone <=> 2,22-Dideoxyecdysone (R08133, EC 1.14.-.-)
2,22-Dideoxyecdysone + Oxygen + 2 Reduced adrenal ferredoxin + 2 H+ <=> 2-Deoxyecdysone + 2 Oxidized adrenal ferredoxin + H2O (R08134, EC 1.14.15.44, 1.14.-.-)

## Pathways
Insect hormone biosynthesis (map00981)
Metabolic pathways (map01100)

## Modules
Molting hormone biosynthesis, insects, 2,22,25-trideoxyecdysone => ecdysone => 20-hydroxyecdysone (M01013)

## Cross-references
PubChem: 47205790
ChEBI: 80530
J-GLOBAL: J372.643F
